Organism: Homo sapiens
Assembly: Heterodimer

Components:
- ATP11A (Phospholipid-transporting ATPase IH, UniProt P98196), 1 copy
- CDC50A (Cell cycle control protein 50A, UniProt Q9NV96), 1 copy

EC: 7.6.2.1
Rhea reactions: RHEA:38567
Evidence: physical interaction evidence used in manual assertion (ECO:0000353); intact:EBI-26444585
References: PMID 30509129, PMID 27458383, PMID 26567335, PMID 20961850, PMID 25315773

Complex: ATP11A-CDC50A P4-ATPase complex
Complex Portal accession: CPX-6310
Also called: Class 6 flippase complex; ATP11A-CDC50A flippase complex

A membrane pump which actively translocates, or flips, phospholipids across cell membranes from the exoplasmic to the cytoplasmic leaflet of the lipid bilayer. This generates and maintains membrane lipid asymmetry, a property essential for a wide variety of cellular processes such as vesicle budding and intracellular vesicle trafficking. Transport is accomplished by cyclic changes between two main enzyme conformations, during which the ATP11A ATPase is phosphorylated by ATP at a conserved aspartate residue (Asp-414) and subsequently dephosphorylated. CDC50 proteins are required for transport of P4‐ATPases from the endoplasmic reticulum to their final destinations and may also affect the catalytic cycle of the complex. Preferentially translocates phosphatidylethanolamine and phosphatidylserine in the plasma membrane.

Properties: ATP-dependent phosphorylation induces a large rotational movement of the actuator domain of the ATPase around the phosphorylation site in the phosphorylation domain. This is accompanied by lateral shifts of the first and second transmembrane helices, thereby allowing phospholipid binding. The phospholipid head group passes through the hydrophilic cleft, while the acyl chain is exposed toward the lipid environment.

Gene Ontology: plasma membrane (GO:0005886); ATP binding (GO:0005524); ATPase activity (GO:0016887); phospholipid-translocating ATPase complex (GO:1990531); phosphatidylserine flippase activity (GO:0140346); phosphatidylethanolamine flippase activity (GO:0090555)